MetaCyc pathway class: pyruvate fermentation to lactate

ModelSEED biochemistry holds 6 reactions in this class.

Broader classes: Pyruvate Fermentation to Acetate; Fermentation to Lactate; Fermentation to Acetate; Fermentation of Pyruvate; Fermentation to Short-Chain Fatty Acids; Fermentation to Alcohols; ; Carboxylate Degradation; Generation of Precursor Metabolite and Energy; Degradation/Utilization/Assimilation

Pathways whose reactions all fall in this class (7):
- acetate and ATP formation from acetyl-CoA I (2 reactions)
- pyruvate fermentation to acetate and lactate I (4 reactions)
- pyruvate fermentation to acetate and lactate II (5 reactions)
- pyruvate fermentation to acetate I (4 reactions)
- pyruvate fermentation to acetate II (3 reactions)
- pyruvate fermentation to acetate VII (4 reactions)
- pyruvate fermentation to lactate (1 reactions)